LPS biosynthesis protein WbpG (wbpG, PA3150)

Organism: Pseudomonas aeruginosa PAO1
Location: Cytoplasmic
General function: lipopolysaccharide biosynthetic process